Pentose phosphate pathway in senescent cells
Homo sapiens pathway, WikiPathways WP5043
Classified as: pentose phosphate pathway

The pentose phosphate pathway is an important route for glucose oxidation. This pathway is divided over 2 different branches; the non-oxidative and the oxidative. The oxidative branch supports the regeneration of reduced NADPH, while converting glucose-6-phosphate into ribulose-5-phosphate and CO2 in an unidirectional way. This branch is also linked to glycolysis at the glucose-6-phosphate level, while the non-oxidative branch is linked to glycolysis in a bidirectional way, depending on the availability of the intermediates glyceraldehyde-3-phosphate and fructose-6-phosphate. This non-oxidative branch converts pentose phosphates into phosphorylated ketones and aldoses (Almeida et al., 2018). During this process, ribose-5-phosphate is produced, which is an important precursor for nucleotide synthesis. The regeneration of the NADPH by the oxidative branch, is regulated by the NADP+/NADPH ratio. When this ratio is lower, due to lower levels of NADPH, the regeneration of NADPH is stimulated in order to maintain the balance (Clement et al., 2019). In case of senescence, OIS heightens this ratio, while proliferative exhaustion-induced senescence lowers this ratio. Furthermore, p53 lowers glycolysis by lowering the level of fructose-2,6-bisphosphate. The PPP is also upregulated due to oxidative stress and by conditions of low stress induced by P53, which is symptomatic of PE-induced senescence (Zhang et al., 2016).  Another study by Wu et al. (2017) showed that one of the rate-limiting enzymes, 6-phosphogluconate dehydrogenase (6PGDH), is upregulated in OIS, due to which the PPP is also upregulated again.
Metabolic hallmarks of cellular senescence: highlighting the role of intracellular pathways in various senescent phenotypes, by Birgit Veldman, was also used as a reference.

Steps of the pathway:
- [PE-Induced Senescence] stimulates (NADP+, NADPH)
- [Oncogene Induced Senescence] -| (NADP+, NADPH)
- [Oncogene Induced Senescence] stimulates G6PD (In senescent cells, an upregulation of this rate-limiting enzyme takes place; PMID 28467092)
- G6PD -| TP53 (Upregulated levels of G6PDH correlated with decreased p53 levels and increased PPP activity.)
- TP53 -| [Glycolysis] (P53 lowers glycolysis by lowering the level of fructose-2,6-biphosphatase, a powerful allosteric modulator of PFK1. As a result the glycolytic intermediates are diverted to either the oxidative or non-oxidative branch of the PPP)
- [Glycolysis] -> D-Glucose-6-Phosphate
- [Glycolysis] -> D-Fructose-6-Phosphate (dashed line; Non-oxidative Branch)
- [Glycolysis] -> D-glyceraldehyde-3-phosphate (dashed line)
- D-Glucose-6-Phosphate + NADP+ => D-glucono-1,5-lactone-6-phosphate + H⁺ + NADPH (catalysed by G6PD; stimulated by (NADP+, NADPH) (itself with Lower levels of the NADP+/NADPH ratio upregulate the regenartion of NADPH.); Oxidative Branch)
- D-glucono-1,5-lactone-6-phosphate => 6-Phospho-D-gluconate (catalysed by 6-phosphogluconolactonase (PGLS))
- 6-Phospho-D-gluconate + NADP+ -> D-Ribulose-5-phosphate (RPE) + [CO2] + NADPH + H⁺ (catalysed by 6-phosphogluconolactonate dehydrogenase; stimulated by NADPH (itself with Lower levels of the NADP+/NADPH ratio upregulate the regenartion of NADPH.))
- D-Ribulose-5-phosphate (RPE) -> D-Xylulose-5-phosphate (catalysed by Ribulose-phosphate 3-epimerase (RPE))
- D-Ribulose-5-phosphate (RPE) -> D-Ribose-5-phosphate (catalysed by Ribose phophate isomerase (RPIA))
- D-Xylulose-5-phosphate -> Transketolase
- Transketolase -> D-glyceraldehyde-3-phosphate
- Transketolase -> D-sedoheptulose-7-phosphate
- D-glyceraldehyde-3-phosphate -> Transaldolase (TALDO1)
- Transaldolase (TALDO1) -> D-Erythrose-4-phosphate
- Transaldolase (TALDO1) -> D-Fructose-6-Phosphate
- D-sedoheptulose-7-phosphate -> Transaldolase (TALDO1)
- Transketolase -> D-Xylulose-5-phosphate
- Transketolase -> D-Fructose-6-Phosphate
- Transketolase -> D-Erythrose-4-phosphate
- D-Fructose-6-Phosphate -> [Glycolysis] (dashed line)
- D-Fructose-6-Phosphate -> Transketolase
- D-Fructose-6-Phosphate => D-Fructose-6-Phosphate
- D-glyceraldehyde-3-phosphate -> [Glycolysis] (dashed line)
- D-glyceraldehyde-3-phosphate -> 2-deoxy-D-ribose-5-phosphate (catalysed by Deoxyribose-phophate aldolase (DERA))
- D-Ribose-5-phosphate => D-ribose-1-phosphate (catalysed by Phosphoglucomutase)
- D-Ribose-5-phosphate + ATP => 5-phospho-D-ribose-1-pyrophosphoric acid + AMP (catalysed by Ribose-phosphate pyrophosphokinase (PRPS1L1))
- D-Ribose-5-phosphate -> Transketolase
- 5-phospho-D-ribose-1-pyrophosphoric acid -> [Purine metabolism] (dashed line)
- [Purine metabolism] -> D-ribose-1-phosphate (dashed line)
- [Pyrimidine metabolism] -> 5-phospho-D-ribose-1-pyrophosphoric acid (dashed line)
- acetaldehyde -> 2-deoxy-D-ribose-5-phosphate

Gene products (9): RPE, TALDO1, TP53, PRPS1L1, G6PD, Transketolase, DERA, RPIA, PGLS

Small molecules: H⁺, AMP, NADPH, D-Fructose-6-Phosphate, [CO2], D-Glucose-6-Phosphate, D-sedoheptulose-7-phosphate, acetaldehyde, D-glucono-1,5-lactone-6-phosphate, D-Erythrose-4-phosphate, NADP+, D-Ribose-5-phosphate, 5-phospho-D-ribose-1-pyrophosphoric acid, D-glyceraldehyde-3-phosphate, D-Xylulose-5-phosphate, 2-deoxy-D-ribose-5-phosphate, D-ribose-1-phosphate, 6-Phospho-D-gluconate, ATP

Linked pathways: PE-Induced Senescence; Oncogene Induced Senescence; Pyrimidine metabolism; Purine metabolism; Glycolysis
References:
- Ana S. Almeide et al. (2018) Improvement of neuronal differentiation by carbon monoxide: Role of pentose phosphate pathway Elsevier. PMID 29793167
- Zhang ZZ et al. (2016) Glutathione Depletion, Pentose Phosphate Pathway Activation, and Hemolysis in Erythrocytes Protecting Cancer Cells from Vitamin C-induced Oxidative Stress. J Biol Chem. PMID 27660392
- Clement J et al. (2019) The Plasma NAD+ Metabolome Is Dysregulated in "Normal" Aging. Rejuvenation Res. PMID 30124109
- Wu M et al. (2017) Metabolomics-Proteomics Combined Approach Identifies Differential Metabolism-Associated Molecular Events between Senescence and Apoptosis. J Proteome Res. PMID 28467092
- Birgit Veldman (2020) Metabolic hallmarks of cellular senescence: highlighting the role of intracellular pathways in various senescent phenotypes .